MNXR184661: reaction in the MetaNetX namespace

Reaction: diphosphate (MNXM11) + AMP (MNXM728294) = ATP (MNXM3) + salicylate (MNXM730078) + ACP (MNXM740696)
Not balanced or not checked.

The same reaction in each source database:
- ModelSEED rxn42534: ATP + SALC + ACP = PPi + AMP
